Curated chemical-gene interactions, Comparative Toxicogenomics Database
Organism: Homo sapiens

The compound results in increased expression of mRNA:
- ACOT13, ACTN4, ACTR2, ADM, ADSL, AHSA1, AIDA, AIRE, AKR1C4, AKR1D1, ALCAM, ALDH3A1, ALDOA, ALPP, AMY1C, ANGPTL4, ANXA1, ANXA2, ANXA3, ANXA5, ANXA8, AP3B1, AP4B1, APEH, ARCN1, ARHGAP21, ARL6IP5, ARPC1A, ARPC2, ASTN2-AS1, ATF3, ATIC, ATOX1, ATP1A1, ATP2A2, ATP5F1C, ATP5MF, ATP5MG, ATP5PD, ATP6V1B2, ATP6V1E1, ATP6V1F, ATRAID, AURKAIP1, BAG3, BAMBI, BASP1, BCYRN1, BMS1P1, BNIP3, BOLA3, BRD2, BSG, BUD31, BZW1P2, C19orf33, C19orf53, C2orf69, CALM2, CALR, CAMSAP2, CAP1, CAP2, CBX4, CCDC59, CCL26, CCN2, CCR6, CCT2, CDAN1, CDC42EP4, CDH1, CDK7, XTBD1, CETN2, CHIC2, CHMP5, CHSY1, CIB1, CISD1, CKS2, CLK1, CMC2, CNIH1, COPA, COPB1, COX16, COX17, COX4I1, COX6A1, COX7B, COXFA4, CPD, CREB1, CRYAB, CSRP2, CYB5B, DARS1, DAZAP2, DBI, DDIT3, DDT, DEDD2, DMC1, DNAJA1, DNAJA4, DNAJB1, DNAJB4, DNAJB9, DNAJC28, DNAJC8, DSTN, DUSP1, DUSP5, DUXAP3, DYNLL1, EEF1GP5, EFNB2, EGR1, EIF2A, EIF3D, EIF3K, EIF3L, EIF3M, EIF4A2P4, EIF4A3, EIF6, ELOB, ELOC, ENO1, ENY2, ERAP2, F2R, FABP5, FARSB, FAU, FDFT1, FERMT2, FHL2, FKBP4, FKTN, FLOT2, FOS, FTH1P16, FTLP2, GABPB2, GADD45B, GAPDH, GCN1, GDF15 (PMID 26352163)
- GDI2, GGA1, GJA1, GJC1, GLG1, GOLGA6L6, GPN1, GPX8, GSTK1, GSTO1, GTF2H5, H4C3, HARS1, HBEGF, HDDC2, HEBP2, HERPUD1, HES1, HES2, HIGD1A, HIGD2A, HMGCS1, HMGN1P30, HNRNPA1P2, HNRNPA1P33, HNRNPA1P59, HNRNPA1P7, HNRNPH1, HNRNPM, HSD17B7, HSP90AA1, HSP90B1, HSPA1A, HSPA1B, HSPA4, HSPA6, HSPA7, HSPA8, HSPA8P5, HSPB1, HSPB1P1, HSPD1, HSPD1P4, HSPD1P5, HSPH1, ID3, IER5, IFITM2, IGF1R, IGF2BP2, IGFBP6, IL18, ILF2, IMPDH2, INIP, ITGB1, ITIH5, ITPK1-AS1, JUN, JUND, KBTBD8, KCNH6, KLF6, KRT10, KRT18P31, KRTCAP2, KYNU, LAMA5, LAMTOR5, LDHB, LILRB3, LRRC37BP1, LSM3P3, LTA4H, MAGED1, MAP1LC3B, MCM8, MDH1, MDH2, METAP2, METTL5, MICOS13, MKRN1, MMP1, MMP10, MRLC2, MRPL13, MRPL18, MRPL51, MRPS15, MRPS6, MSH3, MT1A, MT1G, MT1IP, MT1P3, MTCH1, MTHFD2, MTND5P10, MTPN, MYH10, MYL12A, MYL6, MYLIP, MYOF, NACA, NBDY, NUCLEOLIN, NCOA4, NCOA7, NDUFA1, NDUFA2, NDUFA3, NDUFA8, NDUFAB1, NDUFB10, NDUFB2, NDUFB5, NDUFB8, NDUFS3, NEDD8, NET1, NHP2, NOL7, NOP10, NOP53, NOP58, NPC1, NPC2, NPIPB11, NPM1P34, NSUN2, NUCKS1, NUDC, NXF1, OCIAD1, OCIAD2, ODC1, OGA, ORC6, OSER1, OSGIN1, OST4, OXSR1, PAFAH1B1, PCLAF, PDCD7, PDE4C, PEBP1, PERP (PMID 26352163)
- PET100, PFKFB3, PFKFB4, PFKP, PGAM1P8, PGAM4, PGF, PJA2, PLIN2, PLS3, PLTP, PNPT1, POFUT1, POLR2G, POMP, PPBP, PPP1R15A, PPP1R3C, PPP6C, PRDX1, PRXL2A, PSAP, PSMA5, PSMA6, PSMB1, PSMB3, PSMC2, PSMD12, PSMD14, PTGES3, PTGR1, PTMA, PTPN1, PYGL, QARS1, QRFPR, RAB7A, RABGGTB, RAC1, RALA, RALB, RAN, RANBP1, RANGAP1, RARS1, RBIS, RBX1, RDH11, RGS2, RHOA, RHOB, RIC8A, RN7SL1, RNA18SN4, RNA5S9, RND3, RNF181, RNU1-1, RNU1-3, RNU1-4, RNVU1-18, RNY1, RNY4, RPF2, RPL10P13, RPL10P6, RPL10P9, RPL12P14, RPL15P11, RPL17P22, RPL17P9, RPL18A, RPL19P12, RPL21P119, RPL21P37, RPL21P45, RPL21P53, RPL21P68, RPL23A, RPL23AP24, RPL23AP42, RPL23AP61, RPL23AP64, RPL26P19, RPL26P33, RPL26P6, RPL34, RPL39P32, RPL4, RPL7, RPL7AP66, RPL7L1, RPL7P32, RPL8, RPS10P14, RPS11, RPS15, RPS15AP11, RPS15P4, RPS15P5, RPS19, RPS21, RPS23P8, RPS25P8, RPS26P47, RPS26P11, RPS26P15, RPS26P2, RPS26P25, RPS26P31, RPS26P35, RPS26P50, RPS26P55, RPS26P8, RPS27, RPS27L, RPS29P16, RPS29P18, RPS29P3, RPS2P11, RPS2P40, RPS3P3, RPS4XP16, RPS4XP6, RPSA2, RPSAP9, RRP7BP, RSRC2, RTRAF, RYBP, S100A11, S100A6, S100A9, SAA1, SAE1, SARNP, SCG5, SCOC, SDHB, SEC11A, SEC61B, SEC61G, SELENOF, SEM1, SERF1B, SERPINH1, SERTAD1, SF3B4, SF3B5, SFRP1 (PMID 26352163)
- SFT2D1, SGK1, SHCBP1, SHISA5, SLC16A12, SLC25A51, SLC2A3P1, SLC30A7, SLC38A1, SLC44A4, SLC71A3P, SLIRP, SNHG8, SNRPD2, SNRPF, SNRPG, SNRPGP2, SNX3, SOD1, SRP19, SRP9, SRPX, SRSF5, SRSF6, SSBP1, STC1, STIP1, STK3, STOML2, STRAP, STT3A, SUPT16H, TAF15, TAX1BP1, TBPL1, TCAF1, TCEAL9, TENT5A, TFRC, TIMP1, TIPARP, TM4SF1, TMCO1, TMED5, TMEM131, TMEM154, TMEM183BP, TMEM230, TMEM256, TMEM258, TMEM87A, TMSB10, TMSB4X, TOMM20, TOMM7, TPT1, TRA2B, TRIB1, TRIP6, TUBA1B, TUBA1C, TUBA4A, TUBB3, TUFT1, UAP1, UBB, UBXN1, ULBP1, UQCRHP2, UQCRQ, UROD, USO1, VAMP8, VASN, VCAN, VCP, VDAC3, VIM, VKORC1, VPS26A, VPS29, VTRNA1-1, WBP2, WDR1, XPNPEP1, XPO1, YARS1, YPEL5, ZBED2, ZFAND2A, ZFP36, ZFP36L1, ZNF14, ZNF430, ZNF486, ZNF549, ZNF674, ZNF876P (PMID 26352163)
- AKR1C2, ARL16, CYP1B1, GNPDA1, LINC00114, MAOA, MYBL1, NARS1, NPIPB2, RAB27B, RAMP2-AS1, RNU6-1, RNU6-15P, RPL14, RPL31P49, RPS29P14, RPS8P10, TUBB4B, WFDC21P, XPNPEP3, ZNF738 (PMID 28476498)
- AMPD3, FTH1, FTL, GCLM, HMOX1, MYC, NQO1, SEL1L3, SLC7A11, SQSTM1, TRIM16L, TXNRD1 (PMID 24211530)

The compound results in decreased expression of mRNA:
- AARS1, ACLY, ACP1, ACTB, AHCY, ANP32B, AP2S1, APOE, ATP5F1A, ATP5PB, BASP1, BCAR3, BOD1, BTF3, C1QBP, CALM3, CALU, CAVIN1, CCDC6, CCDC86, CCND1, CCND2, CD24, CD63, CD81, CDC37, CDK6, CEBPD, CKAP4, IFT38, CNDP2, COL17A1, COL7A1, COX5A, COX7C, COX8A, CRKL, CST3, CSTB, CTSB, CXCL1, CYGB, DCBLD2, DCTPP1, DDX21, DDX5, DHRS7, DKK3, DRAP1, DYNLL1, EBNA1BP2, EEF1A1, EEF1A1P35, EEF2, EIF3B, EIF4A1, EIF4H, EMC7, EMP3, EPN1, ERH, EXOSC3, EZR, F3, TSLIG3A, FASN, FAT1, FERMT1, FGFBP1, FHL1, FJX1, FKBP1A, FLNB, FNDC3B, FSTL3, G0S2, GEMIN4, GLRX3, GLRX5, GNAS, GNB1, GPX1, GPX4, GRN, GSPT1, GSTP1, H1-2, H2AC19, H2AC20, H2BC12, H3-3A, HINT1, HLA-A, HNRNPA0, HNRNPA1P4, HPS6, HSF2BP, IARS2, ID1, IER3, IFI27L2, IFITM3, IFNGR2, IGFBP2, IGFBP7, IL1B, IMP3, ITGAE, ITGAV, ITGB4, ITM2B, JTB, KPNA6, KRT16, KRT7, LAMB1, LAMB3, LAMC1, LAMC2, LAMTOR2, CERS6, LBHD1, LDHA, LGALS7B, LIPA, LTBR, MAP7D1, MARCKS, MARS1, MAT2A, MFAP5, MIR205, MRPL36, MT1X, MT2A, MYC, MYH9, NDUFA11, NDUFAF2, NDUFS8, NFE2L2, NFKBIA, NICOL1, NME1-NME2, NME4, NUPR1, NXT1, OAT, OAZ1, OSTCP2 (PMID 26352163)
- P4HB, PA2G4, PABPC1, PABPC1P4, PABPC4, PCMT1, PDXK, PFN1, PGM1, PHGDH, PHLDA1, PHPT1, PIK3R2, PLIN3, POLR1D, POLR2F, PPIAL4A, PPRC1, PRICKLE4, PRNP, PSAT1, PSMB4, PTMAP8, PTPRF, PURB, RAB38, RAB5IF, RAI14, RBM14, RBP1, RHOC, RHOD, RPL10A, RPL10P16, RPL11, RPL12, RPL13AP16, RPL13AP5, RPL15P3, RPL17, RPL17P34, RPL17P39, RPL17P7, RPL18AP6, RPL18P13, RPL19, RPL19P9, RPL23AP57, RPL23AP74, RPL24, RPL26, RPL26P12, RPL27A, RPL27AP6, RPL3, RPL30, RPL31, RPL35, RPL35A, RPL36, RPL39, RPL41, RPL7AP26, RPL7AP30, RPL7AP62, RPRD1A, RPS10P13, RPS12P4, RPS15AP24, RPS16P1, RPS16P10, RPS17, RPS2, RPS20, RPS23, RPS27A, RPS28P6, RPS28P7, RPS2P21, RPS2P29, RPS2P5, RPS2P55, RPS2P8, RPS3, RPS3A, RPS3AP44, RPS6, RPS8, RPS9, RPS9P4, RPSA, RPSAP29, RPSAP30, RPSAP61, RRS1, RTN4, S100A10, S100A16, SARS1, SCD, SDC1, SDF2L1, SERINC2, SERPINE2, SETP14, SFN, SHC1, SLC16A3, SLC1A5, SLC25A6, SLC7A5, SND1, SNHG6, SOX15, SPCS1, SPINT2, SQLE, SS18L2, SUGCT, SURF4, SYNCRIP, TACSTD2, TAX1BP3, TGFBI, TGFBR2, TKT, TMA7, TMED2, TMED9, TMEM123, TMEM14DP, TNFRSF12A, TOMM40, TOMM6, TP63, TSKU, TSPO, UBC, UBE2F, UCHL1, VAT1, VIM, WFDC21P, YBX1, YBX1P2, YBX3, YBX3P1, YWHAQ, YWHAZ (PMID 26352163)
- ADAMTS1, ALDH7A1, ALDOA, ANGPTL4, ANXA3, APP, ATP5PO, B2M, BTG1, CAP1P2, CAV1, CAV2, CDC20, CDH1, CFL1, CKB, CKS2, CLSTN1, COX5B, COXFA4L2, CTSK, CXCL8, CYBA, DYNC1I2, EEF1A1P12, EEF1G, EIF3F, EIF4A1P4, ERRFI1, RTL8C, SACK1A, FKBP1C, FST, GAPDHP23, GJB2, GNAI2, GUK1, HES2, HNRNPA1P12, HNRNPA1P58, HNRNPA1P63, HTRA1, ITGB1, KRT14, KRT17P3, KRT18P31, KRT19, KRT5, KRT6C, LAMA3, LIMA1, LPXN, LTBP2, MAP2K1, MIF, MORF4L2, MRPL50, MRPS21, NPM1P25, NT5E, PAM, PGAM1, PGAM4, PGK1, PLEK2, PLOD2, PLS3, POTEKP, PPBP, PPIAP29, PPIAP33, PPIAP8, PRDX3, PTGS2, PTHLH, PTTG3P, PXDN, PYGL, RANP6, RNA28SN5, RPL18AP16, RPL18AP3, RPL21P39, RPL21P98, RPL22, RPL29, RPL36P5, RPL6P19, RPL7AP10, RPL9P18, RPL9P25, RPL9P32, RPLP0, RPLP0P6, RPS10P11, RPS27P13, RPS27P23, RPS2P48, RPS6P1, RPS7, RPS7P11, RPSAP12, RPSAP19, RPSAP39, RPSAP49, RPSAP56, SELENOF, SERF2, SERPINE1, SH3BGRL3, SLC2A1, SMIM30, SMS, SNAI2, SPOCK1, SRGN, SRP14P1, SRPX, SRSF9, SUMO2, THBS1, TMED5, TOMM5, TPI1, TPM2, TPT1P4, TPT1P9, TRMT112, TSPYL1, UAP1, UBA6, UBE2N (PMID 28476498)
- SYNE2, TNNT2 (PMID 24211530)

The compound affects the expression of mRNA:
- ACTN1, AHNAK2, AKR1C2, ALDH1A3, ANXA2P1, ANXA2P2, APP, ARF4, ARHGEF2, ARPC5, ASNS, ATF4, ATP5F1B, ATP5F1E, ATP5PO, ATP6AP2, ATP6V0E1, ATP6V1D, ATP6V1G1, AVPI1, B2M, BHLHE40, BTG1, C12orf57, CAMLG, CAP1P2, CAV1, CAV2, CCNI, CCT8, CDH3, CDKN1A, CEBPB, CEBPG, CFL1, CHCHD2P6, CHCHD2P8, CLDN1, CLIC1, CNIH4, COMMD6, COX5B, COX6B1, COX6C, COX7A2, COX7A2L, CTSK, CXCL8, CYBA, CYP1B1, DAD1, DDIT4, DKC1, EEF1A1P11, EEF1A1P12, EEF1A1P24, EEF1A1P9, EEF1B2P6, EEF1G, EIF1, EIF1B, EIF3E, EIF3F, EIF3H, EIF4A1P4, EIF4A2, EIF4B, EPAS1, EPB41L4A-AS1, EPRS1, ERRFI1, ETFA, FABP5P2, FAM177A1, FKBP1C, FOLR3, FSCN1, FST, FTH1, FTH1P11, FTH1P12, FTH1P2, FTH1P20, FTH1P3, FTH1P7, FTH1P8, GADD45A, GAPDHP23, GARS1, GHITM, GJB2, GLO1, GLRX, GPT2, GRPEL2, GSDME, GTF2A2, GTF3A, GUK1, H2AZ1, HMGN1, HNRNPA1P22, HNRNPA1P63, HNRNPA2B1, HNRNPAB, HNRNPR, HSP90AB1, HSPA9, HSPE1, HTRA1, IL1A, IL20RB, ITGA3, JAG1, KHDRBS1, KRT17P3, KRT5, KRT6A, KRT6C, LAIR1, LAMA3, LAMP1, LAPTM4B, LASP1, LGALS1, LIMA1, LITAF, LMO4, LPXN, MANF, MGST3, MLLT11, MMADHC, MORF4L2, MRFAP1, MRPS21, MSN, MT1E, NARS1, NDRG1, NDUFA12, NDUFS4, NDUFS5, NPM1P25, NPM1P28, NSA2, NT5E, NUPR1, OSTC, PALLD (PMID 26352163)
- PCBP1, PCNP, PEA15, PFDN5, PGAM1, PGK1, PIGY, PLAU, PLOD2, POLD2P1, PPA1, PPIAL4A, PPIAP29, PPIAP31, PPIAP33, PPIAP8, PPP1R14B, PRDX3, PRDX5, PSMB5, PSMB6, PSMB7, PTGS2, PTHLH, RACK1, RAMP2-AS1, RANP6, REXO2, RHEB, RNA28SN4, RNU6-1, RNU6-15P, ROCK2, ROMO1, RPL10AP6, RPL12P32, RPL12P38, RPL13A, RPL13AP20, RPL13AP6, RPL13AP7, RPL14, RPL14P1, RPL15, RPL15P5, RPL17P18, RPL17P36, RPL17P8, RPL18, RPL18AP16, RPL18AP3, RPL21, RPL21P105, RPL21P125, RPL21P131, RPL21P14, RPL21P16, RPL21P20, RPL21P28, RPL21P29, RPL21P39, RPL21P46, RPL21P61, RPL21P80, RPL21P98, RPL22, RPL23, RPL23AP21, RPL23AP43, RPL23AP63, RPL23AP65, RPL23AP87, RPL28P5, RPL29, RPL29P11, RPL29P12, RPL29P15, RPL29P6, RPL29P9, RPL31P17, RPL32, RPL32P18, RPL35P1, RPL35P2, RPL36AL, RPL36AP49, RPL36P5, RPL38, RPL3P7, RPL4P2, RPL4P5, RPL5, RPL6P10, RPL6P19, RPL6P20, RPL6P27, RPL7A, RPL7AP70, RPL7P23, RPL9, RPL9P18, RPL9P32, RPLP0, RPLP1, RPLP1P4, RPLP2, RPLP2P3, RPS10, RPS10P11, RPS10P9, RPS12, RPS12P22, RPS12P23, RPS12P29, RPS13, RPS13P2, RPS15AP17, RPS15AP19, RPS15P1, RPS16, RPS18, RPS18P12, RPS25P6, RPS27AP11, RPS27AP12, RPS27P13, RPS27P21, RPS27P23, RPS27P29, RPS27P6, RPS28, RPS28P4, RPS29P10, RPS29P11, RPS29P14, RPS29P17, RPS2P17, RPS2P28, RPS2P35, RPS2P48, RPS2P51, RPS3AP13, RPS4X, RPS5, RPS6P1, RPS7, RPS7P11, RPS8P10, RPS8P8, RPSAP12 (PMID 26352163)
- RPSAP18, RPSAP19, RPSAP46, RPSAP49, RRAGA, RSL24D1, RTTN, S100A2, S100A8, SARAF, SAT1, SEPTIN9, SERF2, SERPINB5, SERPINE1, SET, SF3B6, SH3BGRL3, SHMT2, SLC20A1, SLC25A5, SLC2A1, SLC35B2, SLC38A2, SMIM30, SMS, SNAI2, SNHG1, SNHG29, SNHG32, SNHG5, SQSTM1, SRGN, SRP14, SRP14P1, SRRM2, SRSF2, SRSF9, SSR4, STC2, TARS1, TBCA, THBS1, TMED10P1, TMEM14C, TOMM5, TPI1, TPT1P4, TPT1P9, TRAM1, TRIB3, TRMT112, TUBA1A, LRRC74BNL, TUBB, TUBB4B, TUBBP2, TXNIP, UBA52, UPP1, UQCRBP1, UQCRH, UQCRHL, VDAC1, WDR6, XBP1, XPNPEP3, ZFAND5, ZFAS1, ZNF581 (PMID 26352163)

The compound results in increased expression of protein:
- DDIT3, ERN1, HMOX1, HSPA5, TP53 (PMID 22516760)
- CDKN1A, CDKN1B (PMID 24548678)
- PTGS2 (PMID 31884112)

The compound results in increased phosphorylation of protein:
- H2AX, TP53 (PMID 31884112)
- MAPK1, MAPK3 (PMID 24548678)

The compound results in increased cleavage of protein:
- CASP3, PARP1 (PMID 31884112)

The compound results in decreased expression of protein:
- TUBB (PMID 28476498)

Interactions in context:
- Acetylcysteine inhibits the reaction [the compound results in increased phosphorylation of H2AX protein] (PMID 31884112)
- Acetylcysteine inhibits the reaction [the compound results in increased expression of HMOX1 protein] (PMID 31884112)
- Acetylcysteine inhibits the reaction [the compound results in increased cleavage of PARP1 protein] (PMID 31884112)

Effects on cell and tissue processes:
- Acetylcysteine inhibits the reaction [the compound results in increased apoptotic process], in Lung, Epithelial Cells, Cell Line, Tumor (PMID 24548678)
- the compound results in increased apoptotic process, in Lung, Epithelial Cells, Cell Line, Tumor (PMID 24548678)
- the compound results in increased apoptotic process, in Bronchi, Epithelial Cells, Cells, Cultured (PMID 26352163)
- the compound results in increased apoptotic process, in Cornea, Epithelial Cells, Cells, Cultured (PMID 31884112)
- the compound results in increased autophagy, in Bronchi, Epithelial Cells, Cells, Cultured (PMID 26352163)
- the compound results in decreased cell population proliferation, in Bronchi, Epithelial Cells, Cells, Cultured (PMID 26352163)
- the compound results in decreased cellular metabolic process, in Cornea, Epithelial Cells, Cells, Cultured (PMID 31884112)
- the compound results in increased lipid catabolic process, in Cornea, Epithelial Cells, Cells, Cultured (PMID 31884112)
- [the compound results in increased lipid catabolic process] which results in increased abundance of 4-hydroxy-2-nonenal, in Cornea, Epithelial Cells, Cells, Cultured (PMID 31884112)
- the compound results in increased negative regulation of mitotic cell cycle, in Bronchi, Epithelial Cells, Cells, Cultured (PMID 26352163)
- the compound results in increased protein oxidation, in Cornea, Epithelial Cells, Cells, Cultured (PMID 31884112)
- Acetylcysteine inhibits the reaction [the compound results in increased reactive oxygen species metabolic process], in Lung, Epithelial Cells, Cell Line, Tumor (PMID 24548678)
- the compound results in increased reactive oxygen species metabolic process, in Lung, Epithelial Cells, Cell Line, Tumor (PMID 24548678)
- the compound affects response to oxidative stress, in Bronchi, Epithelial Cells, Cell Line (PMID 24211530)
- Acetylcysteine inhibits the reaction [the compound results in increased vacuole organization], in Lung, Epithelial Cells, Cell Line, Tumor (PMID 24548678)
- the compound results in increased vacuole organization, in Lung, Epithelial Cells, Cell Line, Tumor (PMID 24548678)

Compound: chloropicrin (MeSH C100187)
